Curated chemical-gene interactions, Comparative Toxicogenomics Database
Organism: Homo sapiens

Interactions in context:
- the compound inhibits the reaction [thrombin receptor-activating peptide SFLLRNPNDKY results in increased phosphorylation of EPHA4 protein] (PMID 22273509)

Compound: arginyl-glycyl-aspartyl-tryptophan (MeSH C082481)
